Integrating physiology, genetics, and transcriptome to decipher a new thermo-sensitive and light-sensitive virescent leaf gene mutant in cucumber
Integrating physiology, genetics, and transcriptome to decipher a new thermo-sensitive and light-sensitive virescent leaf gene mutant in cucumber. Zhipeng Zhang, et al. Front Plant Sci. 2022;13:972620. PMC9424728, F9

Difference in the enzyme expression between the WT and v-3 in the chlorophyll and carotenoid biosynthetic pathways. (A) The red arrow represents the chlorophyll synthesis pathway, and the green arrow represents the chlorophyll decomposition pathway. (B) Carotenoid biosynthesis pathway. In mutants, the upregulated gene is in red boxes, and the downregulated gene is in blue boxes. The white boxes represent genes with unchanged expression. *DEGs with | FoldChange| > 1.5 and p < 0.05. DEGs, differentially expressed genes; WT, wild type.

Candidate Homo sapiens genes, from OCR of the figure and alias matching: UROS, GTS, UROD, POR, ALAD, CPOX, PPOX
